Regulator: PA2G4 (proliferation-associated 2G4)
Species: Homo sapiens
Database: CollecTRI2
Regulator class: DNA-binding transcription factor
Content: signed links from curated resources and from text mining of abstracts (ExTRI2); counts in brackets are statements of an increase or a decrease

Activated targets (15):
- ASCL1 (achaete-scute family bHLH transcription factor 1): ExTRI2; PMID 37817439
- CDH2 (cadherin 2): ExTRI2; PMID 35093077
- CTNNB1 (catenin beta 1): ExTRI2; PMID 35093077
- FYN (FYN proto-oncogene, Src family tyrosine kinase): ExTRI2 (4 up, 0 down); PMID 35526051
- GSK3B (glycogen synthase kinase 3 beta): ExTRI2; PMID 35093077
- HIF1A (hypoxia inducible factor 1 subunit alpha): ExTRI2; PMID 33634940
- ICAM1 (intercellular adhesion molecule 1): ExTRI2; PMID 10797306
- MYCN (MYCN proto-oncogene, bHLH transcription factor): ExTRI2; PMID 10260191
- PCNA (proliferating cell nuclear antigen): ExTRI2 (2 up, 0 down); PMID 26813358, 25691158, 25883228
- PDPN (podoplanin): ExTRI2 (6 up, 0 down); PMID 23975429
- PIK3R2 (phosphoinositide-3-kinase regulatory subunit 2): ExTRI2; PMID 27464702
- RASAL1 (RAS protein activator like 1): ExTRI2 (2 up, 0 down); PMID 26008146
- SNAI1 (snail family transcriptional repressor 1): ExTRI2; PMID 35093077
- SNAI2 (snail family transcriptional repressor 2): ExTRI2; PMID 35093077
- VIM (vimentin): ExTRI2; PMID 35093077

Repressed targets (23):
- AGR2 (anterior gradient 2, protein disulphide isomerase family member): ExTRI2, TRRUST (1 up, 5 down); PMID 20048076
- AKT1 (AKT serine/threonine kinase 1): ExTRI2 (1 up, 1 down); PMID 19094237, 18355957, 26256794
- ANXA2 (annexin A2): ExTRI2 (0 up, 3 down); PMID 25917452
- AR (androgen receptor): ExTRI2, TRRUST (0 up, 7 down); PMID 20159994, 15583694, 15994225, 19094237, 21965718, 24798454
- BCL2 (BCL2 apoptosis regulator): ExTRI2 (1 up, 1 down); PMID 19671677, 31966354
- CCND1 (cyclin D1): ExTRI2 (1 up, 3 down); PMID 35093077, 18355957, 28004068, 25917452
- CDH1 (cadherin 1): ExTRI2 (1 up, 1 down); PMID 23110497, 35093077
- DNMT1 (DNA methyltransferase 1): ExTRI2 (0 up, 6 down); PMID 33691908, 32283721, 31748268
- E2F1 (E2F transcription factor 1): ExTRI2, TRRUST (0 up, 3 down); PMID 16254079, 17786317, 19946338
- ERBB2 (erb-b2 receptor tyrosine kinase 2): ExTRI2, NTNU Curated (1 up, 19 down); PMID 20379846, 23242156, 23361053, 18355957, 25876877
- FBXW7 (F-box and WD repeat domain containing 7): ExTRI2; PMID 35165395
- GAD1 (glutamate decarboxylase 1): ExTRI2 (3 up, 1 down); PMID 32283721
- HDAC1 (histone deacetylase 1): ExTRI2; PMID 32283721
- INS (insulin): ExTRI2; PMID 31362984
- KLK3 (kallikrein related peptidase 3): ExTRI2, TRRUST, SIGNOR (0 up, 5 down); PMID 16254079, 15994225
- MDM2 (MDM2 proto-oncogene): ExTRI2; PMID 33634940
- MMP9 (matrix metallopeptidase 9): ExTRI2; PMID 23110497
- MUL1 (mitochondrial E3 ubiquitin protein ligase 1): ExTRI2; PMID 35165395
- PIK3R1 (phosphoinositide-3-kinase regulatory subunit 1): ExTRI2; PMID 27464702
- PRDM9 (PR/SET domain 9): ExTRI2; PMID 33691908
- PTEN (phosphatase and tensin homolog): ExTRI2; PMID 36749086
- SUV39H1 (SUV39H1 histone lysine methyltransferase): ExTRI2; PMID 33691908
- TP53 (tumor protein p53): ExTRI2 (1 up, 4 down); PMID 28004068, 33634940, 31966354

Targets with no sign in the literature, given a positive sign by the database's default rules (2):
- ERBB3 (erb-b2 receptor tyrosine kinase 3): ExTRI2; PMID 35594935, 30076717
- BIRC5 (baculoviral IAP repeat containing 5): ExTRI2; PMID 31748268
